ModelSEED biochemistry: reactions without an EC number (Primary Database) (part 93 of 108)

21104 reactions.

Malonyl-acyl-carrierprotein- + a (6S)-6-methyloctanoyl-[acp] <=> CO2 + ACP + an (8S)-8-methyl-3-oxodecanoyl-[acp]
  unnamed reaction, rxn57405; MetaCyc RXN-21621
NADPH + 2 H+ + Malonyl-CoA + (14S)-14-methyl-7,9,13,15,19-pentahydroxyuncos-2,4,10-trienoyl-[SpnE polyketide synthase] <=> H2O + NADP + CoA + CO2 + (16S)-16-methyl-9,11,15,17,21-pentahydroxytricos-2,4,6,12-tetraenoyl-[SpnE polyketide synthase]
  unnamed reaction, rxn57406; MetaCyc RXN-23113
2 3,4-diacetyl-alpha-L-Fuc-(1->2)-beta-D-Gal-(1->3)-alpha-D-GalNAc-(1->3)-alpha-D-GalNAc-PP-Und <=> H+ + Bactoprenyl diphosphate + Escherichia coli serotype O:127 O antigen
  unnamed reaction, rxn57407; MetaCyc RXN-22165; not balanced as written (MI:C:32/H:49/N:2/O:21/R:1)
H2O + Formaldehyde + 2 Oxidized-ferredoxins <=> Formate + 3 H+ + 2 Reduced-ferredoxins
  unnamed reaction, rxn57408; MetaCyc RXN-21602
S-Adenosyl-L-methionine + apratoxin intermediate-[PCPII domain within AprJ NRPS] + L-isoleucinyl-[PCP domain within AprK NRPS] <=> S-Adenosyl-homocysteine + 3 H+ + a holo-PCPII domain within [AprJ NRPS] + apratoxin intermediate-[PCP domain within AprK NRPS]
  unnamed reaction, rxn57409; MetaCyc RXN-23094
Apocytochromes-c + a CcmG protein with an internal disulfide bridge <=> an apo-[c-type cytochrome] with a dislufide bridge + a CcmG protein with reduced cysteine residues
  unnamed reaction, rxn57410; MetaCyc RXN-21421; not balanced as written (MI:+:1/H:-1|CI:-1)
(5S)-5-hydroxy-6,6-dimethyl-3-oxoheptanoyl-[ACPII domain within AprB PKS] + a holo [AprC acyl-carrier protein] <=> (5S)-5-hydroxy-6,6-dimethyl-3-oxoheptanoyl-[AprC acyl-carrier protein] + a holo ACPII domain within [AprB PKS]
  unnamed reaction, rxn57411; MetaCyc RXN-23077
H2O + microcin B17 precursor peptide containing azole residues <=> Peptides-holder + microcin B17
  unnamed reaction, rxn57412; MetaCyc RXN-21204
ATP + NADPH + H+ + 3-Methyl-2-oxobutanoate + a holo PCP1 domain within [HctE NRPS] <=> NADP + PPi + AMP
  unnamed reaction, rxn57413; MetaCyc RXN-23058; not balanced as written (MI:C:-19/H:-34/N:-3/O:-10/P:-1/R:-2/S:-1)
1-4-alpha-D-Glucan <=> a mixed (1,4)/(1,3)-alpha-D-glucan
  unnamed reaction, rxn57414; MetaCyc RXN-23253; not balanced as written (MI:C:24/H:41/O:20/R:-1)
H2O + an N-(arachidonoyl)ethanolamine plasmalogen <=> Fatty-Acids + a 2-lyso-(N-arachidonoyl)ethanolamine plasmalogen
  unnamed reaction, rxn57415; MetaCyc RXN-20552
H2O + myristoyl-D-asparaginyl-butan-2-aminyl-malonyl-1-aminocyclopropane-1-carboxyl-acetyl-glycyl-[ClbJ non-ribosomal peptide synthase] <=> H+ + myristoyl-D-asparaginyl-butan-2-aminyl-malonyl-1-aminocyclopropane-1-carboxyl-acetyl-glycine + a holo [ClbJ non-ribosomal peptide synthase]
  unnamed reaction, rxn57416; MetaCyc RXN-21121
Malonyl-CoA + a holo ACPI domain within [CurA pks] <=> CoA
  unnamed reaction, rxn57417; MetaCyc RXN-23036; not balanced as written (MI:C:-17/H:-27/N:-3/O:-11/P:-1/R:-2/S:-1|CI:1)
H2O + Acceptor + 3-tyramine <=> Dopamine + Donor-H2
  unnamed reaction, rxn57418; MetaCyc RXN-21082; not balanced as written (CPDFORMERROR)
ACP + 3-amino-5-hydroxybenzoyl-adenylate <=> AMP + H+
  unnamed reaction, rxn57419; MetaCyc RXN-22930; not balanced as written (MI:C:-18/H:-27/N:-3/O:-9/P:-1/R:-1/S:-1|CI:2)
O2 + Reduced flavin + lanatoside A <=> H2O + H+ + Flavin + lanatoside C
  unnamed reaction, rxn57420; MetaCyc RXN-20972
H2O + an N7-methylguanine in DNA <=> H+ + 7-Methylguanine + DNA-containing-abasic-Sites
  unnamed reaction, rxn57421; MetaCyc RXN-21728
(3-methyl-2-oxobutanoyl)adenylate + a holo-[3-methyl-2-oxobutanoyl-carrier protein] <=> AMP + H+ + a 3-methyl-2-oxobutanoyl-[3-methyl-2-oxobutanoyl-carrier protein]
  unnamed reaction, rxn57422; MetaCyc RXN-22848
GDP-N-formyl-alpha-D-perosamine + alpha-D-Rha4NFo-(1->3)-alpha-D-Man-(1->3)-alpha-D-Man-(1->3)-beta-D-QuiNAc-PP-Und <=> GDP + H+ + alpha-D-Rha4NFo-(1->2)-alpha-D-Rha4NFo-(1->3)-alpha-D-Man-(1->3)-alpha-D-Man-(1->3)-beta-D-QuiNAc-PP-Und
  unnamed reaction, rxn57423; dG'0 -2.1 +/- 0.6 kcal/mol (eQuilibrator); MetaCyc RXN2B4Q-46
O2 + Reduced flavin + isovaleronitrile <=> H2O + H+ + Flavin + 3-hydroxy-3-methylbutanenitrile
  unnamed reaction, rxn57424; MetaCyc RXN-20858
H+ + a malonyl[PedN acyl-carrier protein] <=> CO2 + an acetyl-[PedN acyl-carrier protein]
  unnamed reaction, rxn57425; MetaCyc RXN-20499
H2O + peptidoglycan tripeptide-Lpp crosslink <=> a peptidoglycan internal segment with (L-alanyl-gamma-D-glutamyl-meso-2,6-diaminopimelate) tripeptide + a murein lipoprotein
  unnamed reaction, rxn57426; MetaCyc RXN-22575
UDP-glucose + beta-D-Glc-(1->3)-alpha-D-GlcNAc-diphospho-ditrans,octacis-undecaprenol <=> UDP + H+ + alpha-D-Glc-(1->2)-beta-D-Glc-(1->3)-alpha-D-GlcNAc-PP-Und
  unnamed reaction, rxn57427; dG'0 -1.4 +/- 0.6 kcal/mol (eQuilibrator); MetaCyc RXN-22144
2 NADPH + 3 H+ + a holo [BryD polyketide synthase] + a malonyl-[BryP acyl-carrier protein] + a 5-hydroxy-8-[(4Z)-4-(2-methoxy-2-oxoethylidene)-6-[(1E,6E)-8-methoxy-3,3-dimethyl-4,8-dioxo-6-[(2S,4R,5R)-2,4,5-trihydroxyhexyl]octa-1,6-dien-1-yl]oxan-2-yl]-6,6-dimethyl-3,7-dioxooctanoyl-[BryC PKS] <=> 2 NADP + CO2 + a holo [BryC polyketide synthase] + a holo [BryP acyl-carrier protein]
  unnamed reaction, rxn57428; MetaCyc RXN-20476; not balanced as written (MI:C:-51/H:-82/N:-3/O:-22/P:-1/R:-2/S:-1)
H+ + Malonyl-acyl-carrierprotein- + a [RedX acyl-carrier protein]-(1H-pyrrole-2-carbonyl)-L-cysteine <=> CO2 + L-Cysteine-Desulfurases + PigH-3-oxo-3-1H-pyrrol-2-yl-propanoate
  unnamed reaction, rxn57429; MetaCyc RXN1A0-6112; not balanced as written (MI:C:3/H:3/N:1/O:1/R:1|CI:1)
O2 + 2-Oxoglutarate + a (3R)-3-[(carboxylmethyl)amino]fatty acid <=> CO2 + Succinate + a (3R)-3-{[carboxy(hydroxy)methyl]amino}fatty acid
  unnamed reaction, rxn57430; MetaCyc RXN-22673
ATP + Glycocyamine + Polyketide-ACP-Proteins <=> PPi + AMP + guanidinoacetyl-[polyketide synthase]
  unnamed reaction, rxn57431; MetaCyc RXN-20452
ATP + Protein-L-serine-or-L-threonine <=> PPi + an O-(5'-adenylyl)-L-serine/L-threonine-[protein]
  unnamed reaction, rxn57432; MetaCyc RXN0-7371
O2 + Vomilenine + 2 Reduced flavin <=> 2 H2O + 2 H+ + 2 Flavin + Perakine
  unnamed reaction, rxn57433; MetaCyc RXN-19991
NADPH + O2 + H+ + 7-(3-amino-5-hydroxyphenyl)-7-hydroxy-2,6-dimethyl-3,5-dioxoheptanoyl-[ansamycin PKS] <=> H2O + NADP + 7-(3-amino-2,5-dihydroxyphenyl)-7-hydroxy-2,6-dimethyl-3,5-dioxoheptanoyl-[ansaycin PKS]
  unnamed reaction, rxn57434; MetaCyc RXN-20274
NADP + a (3R)-3-hydroxyhexacosanoyl-[acp domain within a fatty acid synthase] <=> NADPH + H+ + a 3-oxohexacosanoyl-[acp domain within a fatty acid synthase]
  unnamed reaction, rxn57435; MetaCyc RXN-10060
CMP + H+ => CMP-N-acetylneuraminate
  unnamed reaction, rxn57436; MetaCyc RXN-23230; not balanced as written (MI:C:-11/H:-16/N:-1/O:-8|CI:1)
2 H+ + 2 NADH-P-OR-NOP + O-(S-(2R)-2-(4-aminophenyl)-L-serylpantetheine-4'-phosphoryl)serine residue <=> 2 NAD-P-OR-NOP + (1R,2R)-2-amino-1-(4-aminophenyl)propane-1,3-diol + a holo-[CmlP-peptidyl-carrier protein]
  unnamed reaction, rxn57437; MetaCyc RXN-20203
H2O + 1-acyl-2-(5Z,8Z,11Z,14Z-eicosatetraenoyl)-sn-glycero-3-phosphocholine <=> H+ + Phosphocholine + an 1-acyl-2-arachidonoyl-sn-glycerol
  unnamed reaction, rxn57438; MetaCyc RXN-20534
H+ + Vanillate + a [Co(I) methoxylated-aromatic-compound-specific corrinoid protein] <=> Protocatechuate + a [methyl-Co(III) methoxylated-aromatic-compound-specific corrinoid protein]
  unnamed reaction, rxn57439; MetaCyc RXN-22571; not balanced as written (MI:-:-1)
H2O + Protein-N-acetyl-D-glucosamine-L-thr <=> N-Acetyl-D-glucosamine + Proteins-L-Threonines
  unnamed reaction, rxn57440; MetaCyc RXN-11891
a [protein disulfide isomerase] with reduced L-cysteine residues + an [oxidized DsbD protein] <=> a [protein disulfide isomerase] carrying a disulfide bond + a [reduced DsbD protein]
  unnamed reaction, rxn57441; MetaCyc RXN-19949
(R)-3-Hydroxyacyl-[acyl-carrier protein] + UDP-3-O-[(3R)-3-hydroxyacyl]-alpha-D-glucosamine <=> H+ + ACP + UDP-2-N,3-O-bis[(3R)-3-hydroxyacyl]-alpha-D-glucosamine
  unnamed reaction, rxn57442; MetaCyc RXN-22482; not balanced as written (MI:R:1|CI:-1)
H2O + ATP + RH + a [Co(II) methanol-specific corrinoid protein] <=> ADP + Phosphate + 2 H+ + Acceptor + MTAC
  unnamed reaction, rxn57443; MetaCyc RXN-21060; not balanced as written (CPDFORMERROR)
Glutaryl-CoA + Malonyl-acyl-carrierprotein- <=> CoA + CO2 + H+ + a 3-oxopimeloyl-[acp]
  unnamed reaction, rxn57444; MetaCyc RXN-22027; not balanced as written (CI:2)
Acceptor + DsrC-persulfides <=> Donor-H2 + DsrC-trisulfides
  unnamed reaction, rxn57445; MetaCyc RXN-21586; not balanced as written (CPDFORMERROR)
UDP-D-galactopyranose + galactosyl-(1->3)-[galactosyl-(1->6)]-glucosyl-(1->3)-(heptosyl)3-Kdo2-lipid A-bisphosphate <=> UDP + H+ + galactosyl2-(glucosyl)2-(heptosyl)3-Kdo2-lipid A-bisphosphate (Salmonella typhimurium)
  unnamed reaction, rxn57446; dG'0 -1.5 +/- 0.5 kcal/mol (eQuilibrator); MetaCyc RXN1R65-44
a (3R)-3-hydroxydocosanoyl-[acp domain within a fatty acid synthase] <=> H2O + a (2E)-docos-2-enoyl-[acp domain within a fatty acid synthase]
  unnamed reaction, rxn57447; MetaCyc RXN-21725
Protein-Red-Disulfides + a [disulfide-bond carrier protein] carrying a disulfide bond <=> Protein-Ox-Disulfides + a [disulfide-bond carrier protein] with reduced L-cysteine residues
  unnamed reaction, rxn57448; MetaCyc DISULFOXRED-RXN
Malonyl-acyl-carrierprotein- + a 12-methyltridecanoyl-[acp] <=> CO2 + ACP + a 14-methyl-3-oxopentadecanoyl-[acp]
  unnamed reaction, rxn57450; MetaCyc RXN-21701
2 alpha-L-Col-(1->2)-beta-D-Gal-(1->3)-beta-D-GlcNAc-(1->3)-alpha-D-Gal-(1->3)-GalNAc-PP-Und <=> H+ + Bactoprenyl diphosphate + Escherichia coli serotype O:55/Salmonella enterica serotype O:50 O antigen
  unnamed reaction, rxn57451; MetaCyc RXN-22122; not balanced as written (MI:C:35/H:59/N:2/O:23/R:1)
NADP + an acyl-[acp domain within a fatty acid synthase] <=> NADPH + H+ + a trans-2,3-dehydroacyl-[acp domain within a fatty acid synthase]
  unnamed reaction, rxn57452; MetaCyc RXN66-647
NADP + a 6-methylheptanoyl-[acp] <=> NADPH + H+ + a (2E)-6-methylhept-2-enoyl-[acp]
  unnamed reaction, rxn57453; MetaCyc RXN-21684
NADP + a (3R)-3-hydroxydodecanoyl-[acp domain within a fatty acid synthase] <=> NADPH + H+ + a 3-oxododecanoyl-[acp domain within a fatty acid synthase]
  unnamed reaction, rxn57454; MetaCyc RXN66-631
NAD + a 13-methyltetradecanoyl-[acp] <=> NADH + H+ + a (2E)-13-methyltetradec-2-enoyl-[acp]
  unnamed reaction, rxn57455; MetaCyc RXN-21667
2,3-dihydroxybenzoyl-[MxcF aryl-carrier protein] + L-lysyl-[MxcG non-ribosomal peptide synthase] <=> H+ + a holo-[MxcF aryl-carrier protein]
  unnamed reaction, rxn57456; MetaCyc RXN-23316; not balanced as written (MI:C:-27/H:-43/N:-5/O:-12/P:-1/R:-2/S:-1|CI:-1)
dihydroprecondylocarpine acetate (enamine form) <=> Acetate + H+ + dehydrosecodine
  unnamed reaction, rxn57457; MetaCyc RXN-19973
NADP + a (3R)-3-hydroxybutanoyl-[acp domain within a fatty acid synthase] <=> NADPH + H+ + an acetoacetyl-[acp domain within a fatty acid synthase]
  unnamed reaction, rxn57458; MetaCyc RXN66-614
NADP + a 2-carboxy-CoA <=> NADPH + CO2 + TRANS-D2-ENOYL-COA
  unnamed reaction, rxn57459; MetaCyc RXN-23204
a (3R)-3-hydroxy-7-methyloctanoyl-[acp] <=> H2O + a (2E)-7-methyloct-2-enoyl-[acp]
  unnamed reaction, rxn57460; MetaCyc RXN-21651
H2O + an N-oleoyl-phosphatidylethanolamine <=> H+ + L-PHOSPHATIDATE + Oleoylethanolamide
  unnamed reaction, rxn57461; MetaCyc RXN-20517
Acyl-[acyl-carrier protein] + Protein-L-lysine <=> ACP + a [protein]-N6-acyl-L-lysine
  unnamed reaction, rxn57462; MetaCyc RXN-23261; not balanced as written (MI:C:9/H:16/N:2/O:7/P:1|CI:-3)
CoA + a stearoyl-[acp domain within a fatty acid synthase] <=> strcoa + an [acyl carrier protein] domain within a fatty acid synthase
  unnamed reaction, rxn57463; MetaCyc RXN3O-5304
NADP + a (3R,14S)-3-hydroxy-14-methylhexadecanoyl-[acp] <=> NADPH + H+ + a (14S)-14-methyl-3-oxohexadecanoyl-[acp]
  unnamed reaction, rxn57464; MetaCyc RXN-21635
NADP + antimycin intermediate 4-[AntD polyketide synthase] <=> NADPH + H+ + antimycin intermediate 3-[AntD polyketide synthase]
  unnamed reaction, rxn57465; MetaCyc RXN-23206
Formaldehyde + H+ + Hydroxypyruvate => CO2 + Glycerone
  unnamed reaction, rxn57467; MetaCyc RXN-21040
NADP + a (3R,6S)-3-hydroxy-6-methyloctanoyl-[acp] <=> NADPH + H+ + a (6S)-6-methyl-3-oxooctanoyl-[acp]
  unnamed reaction, rxn57468; MetaCyc RXN-21618
NADPH + 2 H+ + Malonyl-CoA + (8S)-3,7,9,13-tetrahydroxy-8-methylpentadec-4-enoyl-[SpnD polyketide synthase] <=> NADP + CoA + CO2 + (10S)-10-methyl-3,5,9,11,15-pentahydroxyheptadec-6-enoyl-[SpnD polyketide synthase]
  unnamed reaction, rxn57469; MetaCyc RXN-23110
L-Cysteine + Donor-H2 + a [cytidylyl molybdenum cofactor chaperone]-cytidylyl molybdenum cofactor <=> H2O + L-Alanine + Acceptor + a [cytidylyl molybdenum cofactor chaperone]-cytidylyl molybdenum cofactor (sulfo-dioxo)
  unnamed reaction, rxn57470; MetaCyc RXN-21560; not balanced as written (CPDFORMERROR)
Apocytochromes-c + a ResA protein with an internal disulfide bridge <=> an apo-[c-type cytochrome] with a dislufide bridge + a ResA protein with reduced cysteine residues
  unnamed reaction, rxn57471; MetaCyc RXN-21403; not balanced as written (MI:+:1/H:-1|CI:-1)
S-Adenosyl-L-methionine + 2,2-dimethylmalonyl-[ACP domain within AprA PKS] <=> CO2 + S-Adenosyl-homocysteine + pivaloyl-[ACP domain within AprA PKS]
  unnamed reaction, rxn57472; MetaCyc RXN-23074
apo-ACP + aminomalonyl-[L-seryl-carrier protein ClbE] <=> [ClbG aminomalonyltransferase]-aminomalonyl-L-serine + a holo-[L-seryl-carrier protein ClbE]
  unnamed reaction, rxn57473; MetaCyc RXN-21151; not balanced as written (MI:C:3/H:4/N:1/O:1/R:1)
H2O + sulfated curacin intermediate-[CurM pks] <=> CO2 + Sulfate + H+ + Curacin A + a holo acp domain within [CurM pks]
  unnamed reaction, rxn57474; MetaCyc RXN-23054
cysteine-AMP + a holo [ClbJ non-ribosomal peptide synthase] <=> AMP + H+
  unnamed reaction, rxn57475; MetaCyc RXN-21118; not balanced as written (MI:C:-17/H:-32/N:-4/O:-9/P:-1/R:-2/S:-2|CI:-1)
Amino-Acids-20 + RCTR1 <=> 5-L-GLUTAMYL-L-AMINO-ACID + RCTR2
  unnamed reaction, rxn57476; MetaCyc RXN-23017
THF-GLU-N + a [methyl-Co(III) quaternary-amine-specific corrinoid protein] <=> H+ + a [Co(I) quaternary-amine-specific corrinoid protein]
  unnamed reaction, rxn57477; MetaCyc RXN-21063; not balanced as written (MI:-:1/C:-20/H:-23/N:-7/O:-5/R:-1|CI:1)
H2O + Und-PP-[beta-D-GlcNAc-(1->4)]-MurNAc-L-Ala-gamma-D-Glu-meso-DAP-D-Ala-D-Lac <=> ditrans,octacis-undecaprenyldiphospho-N-acetyl-(N-acetylglucosaminyl)muramate + L-alanyl-gamma-D-glutamyl-meso-2,6-diaminopimeloyl-D-alanyl-D-lactate
  unnamed reaction, rxn57478; dG'0 -0.1 +/- 0.5 kcal/mol (eQuilibrator); MetaCyc RXN-22613
H2O + leinamycin biosynthesis intermediate 4 <=> NH3 + Pyruvate + leinamycin biosynthesis intermediate 5
  unnamed reaction, rxn57479; MetaCyc RXN-22927
O2 + Digitoxin + Reduced flavin <=> H2O + H+ + Digoxin + Flavin
  unnamed reaction, rxn57480; MetaCyc RXN-20961
(L-valyl)adenylate + a holo-[valyl-carrier protein] <=> AMP + H+ + an L-valyl-[valyl-carrier protein]
  unnamed reaction, rxn57481; MetaCyc RXN-22842
Dodecanoyl-ACP + alpha-Kdo-(2->4)-alpha-Kdo-(2->6)-(lauroyl)-lipid IVA (P. putida) <=> ACP + alpha-Kdo-(2->4)-alpha-Kdo-(2->6)-lipid A form C (P. putida)
  unnamed reaction, rxn57482; MetaCyc RXN-20793
H2O + a mix-linked (1->3/1->4)-beta-D-xylan <=> beta-D-xylosyl-(1->4)-beta-D-xylosyl-(1->3)-beta-D-xylosyl-(1->4)-D-xylose
  unnamed reaction, rxn57483; MetaCyc RXN-23178; not balanced as written (MI:O:-1/R:-2)
H2O + a thymine glycol in DNA <=> H+ + 3-terminal-unsaturated-sugars + 5-Phospho-DNA + 5,6-dihydroxy-5-methyldihydropyrimidine-2,4(1H,3H)-dione
  unnamed reaction, rxn57484; MetaCyc RXN-20478
H+ + (2E)-3-[(2R,3R)-3-hydroxybutan-2-yl]pent-2-enedioyl-[PedI polyketide synthase] <=> CO2 + (4R,5R)-5-hydroxy-4-methyl-3-methylidenehexanoyl-[PedI polyketide synthase]
  unnamed reaction, rxn57485; MetaCyc RXN-20495
2R-HYDROPEROXY-FATTY-ACIDS + Donor-H2 <=> H2O + (R)-2-Hydroxyacid + Acceptor
  unnamed reaction, rxn57486; MetaCyc RXN-4141; not balanced as written (CPDFORMERROR)
NADPH + 2 H+ + a holo [BryC polyketide synthase] + a (3E,6E,11E,13S,15R,16R)-5,13,15,16-tetrahydroxy-3,11-di(2-methoxy-2-oxoethylidene)-8,8-dimethyl-9-oxoheptadec-2,6-dienoyl-[BryB polyketide synthase] + a malonyl-[BryP acyl-carrier protein] <=> H2O + NADP + CO2 + a holo [BryB polyketide synthase] + a holo [BryP acyl-carrier protein]
  unnamed reaction, rxn57487; MetaCyc RXN-20473; not balanced as written (MI:C:-41/H:-64/N:-3/O:-18/P:-1/R:-2/S:-1)
Glycine + 3-oxotetradecanoyl-acp <=> H2O + CO2 + 5-undecyl-1,2-dihydropyrrol-3-one + a RedL polyketide synthase
  unnamed reaction, rxn57488; MetaCyc RXN1A0-6097; not balanced as written (MI:C:3/H:4/N:1/O:1/R:1|CI:2)
de(cyclohexane-1-carbonyl-D-alanyl)-thiazinotrienomycin E + a D-alanyl-[D-alanyl carrier protein] <=> ACP + de(cyclohexane-1-carbonyl)-thiazinotrienomycin E
  unnamed reaction, rxn57489; MetaCyc RXN-20428; not balanced as written (MI:C:-3/H:-4/N:-1/O:-1/R:-1|CI:-2)
Protein-Ox-Disulfides + Red-Glutaredoxins <=> Ox-Glutaredoxins + Protein-Red-Disulfides
  unnamed reaction, rxn57490; MetaCyc RXN0-7271
NADPH + O2 + H+ + decan-3-one => H2O + NADP + Ethyl caprylate
  unnamed reaction, rxn57491; MetaCyc RXN-21012
NADPH + 4 H+ + Malonyl-CoA + 2 D-methylmalonyl-CoA + a 3-amino-5-hydroxybenzoyl-[naphthomycin PKS] <=> NADP + 3 CoA + 3 CO2 + a tetraketide-[naphthomycin PKS]
  unnamed reaction, rxn57492; MetaCyc RXN-20308
L-glycero-L-galacto-octuluronate-1-phosphate <=> Glycerone-phosphate + aldehydo-L-arabinuronate
  unnamed reaction, rxn57493; dG'0 2.8 +/- 0.4 kcal/mol (eQuilibrator); MetaCyc RXN-21532
Acceptor + 7-(3-amino-2,5-dihydroxyphenyl)-7-hydroxy-2,6-dimethyl-3,5-dioxoheptanoyl-[streptovaricin PKS] <=> Donor-H2 + 7-(5-amino-3,6-dioxocyclohexa-1,4-dien-1-yl)-7-hydroxy-2,6-dimethyl-3,5-dioxoheptanoyl-[streptovaricin PKS]
  unnamed reaction, rxn57494; MetaCyc RXN-20271; not balanced as written (CPDFORMERROR)
8 H2O + 8 ATP + Ethyne + 2 Reduced-flavodoxins <=> 8 ADP + 8 Phosphate + 4 H+ + Ethylene + H2 + 2 Oxidized-flavodoxins
  unnamed reaction, rxn57495; MetaCyc RXN-20189; not balanced as written (CI:-4)
H+ + 2-methoxyhydroquinone + a [Co(I) methoxylated-aromatic-compound-specific corrinoid protein] <=> Hydroxyquinol + a [methyl-Co(III) methoxylated-aromatic-compound-specific corrinoid protein]
  unnamed reaction, rxn57496; MetaCyc RXN-22568; not balanced as written (MI:-:-1)
ATP + Protein-Tyrosines <=> PPi + Glutamine-synthetase-adenylyl-Tyr
  unnamed reaction, rxn57497; MetaCyc RXN-22442
S-Adenosyl-L-methionine + Red-Thioredoxin + a methylarsenite-[arsenite methyltransferase] <=> S-Adenosyl-homocysteine + Ox-Thioredoxin + a dimethylarsenite-[arsenite methyltransferase]
  unnamed reaction, rxn57498; MetaCyc RXN-22334
H2 + ETR-Quinones <=> ETR-Quinols
  unnamed reaction, rxn57499; MetaCyc RXN-22594
NAD + Pimelyl-[acyl-carrier protein] <=> NADH + H+
  unnamed reaction, rxn57500; MetaCyc RXN-22024; not balanced as written (MI:C:-7/H:-9/O:-3/R:-1/S:-1)
NADP + an icosanoyl-[acp domain within a fatty acid synthase] <=> NADPH + H+ + a (2E)-icos-2-enoyl-[acp domain within a fatty acid synthase]
  unnamed reaction, rxn57501; MetaCyc RXN-21722
a medium-chain (3S)-3-hydroxyacyl-CoA <=> H2O + TRANS-D2-ENOYL-COA
  unnamed reaction, rxn57502; MetaCyc RXN-23155; not balanced as written (MI:C:-2/H:-4)
NAD + (3beta,9beta)-4alpha-demethyl-4alpha-carboxy-9,19-cyclolanost-3-ol <=> NADH + CO2 + 31-norcycloartanone
  unnamed reaction, rxn57503; MetaCyc RXN-20434
a (3R)-3-hydroxy-12-methyltridecanoyl-[acp] <=> H2O + a (2E)-12-methyltridec-2-enoyl-[acp]
  unnamed reaction, rxn57504; MetaCyc RXN-21698
CoA + a palmitoyl-[acp domain within a fatty acid synthase] <=> Palmitoyl-CoA + a holo-[acyl carrier protein] domain within a fatty acid synthase
  unnamed reaction, rxn57505; MetaCyc RXN66-644
NADP + a (3R)-3-hydroxy-6-methylheptanoyl-[acp] <=> NADPH + H+ + a 6-methyl-3-oxoheptanoyl-[acp]
  unnamed reaction, rxn57506; MetaCyc RXN-21681
Red-Thioredoxin + prostaglandin H1 <=> Prostaglandin F1alpha + Ox-Thioredoxin
  unnamed reaction, rxn57507; MetaCyc RXN-23450
H2O + glucoevatromonoside => D-Glucose + evatromonoside
  unnamed reaction, rxn57508; dG'0 -3.2 +/- 0.4 kcal/mol (eQuilibrator); MetaCyc RXN-20982
a (3R)-3-hydroxydecanoyl-[acp domain within a fatty acid synthase] <=> H2O + a (2E)-dec-2-enoyl-[acp domain within a fatty acid synthase]
  unnamed reaction, rxn57509; MetaCyc RXN66-628
Malonyl-acyl-carrierprotein- + an 11-methyldodecanoyl-[acp] <=> CO2 + ACP + a 13-methyl-3-oxotetradecanoyl-[acp]
  unnamed reaction, rxn57510; MetaCyc RXN-21664
H+ + ibotenate => CO2 + Muscimol
  unnamed reaction, rxn57511; MetaCyc RXN-21515
NADP + a 5-methylhexanoyl-[acp] <=> NADPH + H+ + a (2E)-5-methylhex-2-enoyl-[acp]
  unnamed reaction, rxn57512; MetaCyc RXN-21648
ACP + a (3R)-3-isocyanyl-fatty acyl-adenylate <=> AMP + H+
  unnamed reaction, rxn57513; MetaCyc RXN-23246; not balanced as written (MI:C:-15/H:-26/N:-3/O:-8/P:-1/R:-2/S:-1|CI:2)
C14:0--phospho-alpha-Kdo-(2->6)-lipid IVA (Vibrio cholerae serogroup O1 El Tor) + a (3R)-3-hydroxydodecanoyl-[acp] <=> ACP + phospho-alpha-Kdo-lipid A (Vibrio cholerae serogroup O1 El Tor)
  unnamed reaction, rxn57514; MetaCyc RXN2G6Z-5; not balanced as written (MI:C:-3/H:-4/N:-1/O:-1/R:-1|CI:-2)
NADH + O2 + H+ + N-acetyl-S-(2-succino)-L-cysteine => H2O + NAD + Oxaloacetate + Acetylcysteine
  unnamed reaction, rxn57515; MetaCyc RXN8J2-152
a (3R,12S)-3-hydroxy-12-methyltetradecanoyl-[acp] <=> H2O + a (2E,12S)-12-methyltetradec-2-enoyl-[acp]
  unnamed reaction, rxn57516; MetaCyc RXN-21632
Malonyl-CoA + a holo-[RedN acyl-carrier protein/polyketide synthase] <=> CoA + Malonyl-acyl-carrierprotein-
  unnamed reaction, rxn57517; MetaCyc RXN1UA-7905; not balanced as written (MI:C:-3/H:-3/N:-1/O:-1/R:-1|CI:-1)
2-Oxoglutarate + Spermidine <=> L-Glutamate + 1-(3-aminopropyl)-4-aminobutanal
  unnamed reaction, rxn57518; dG'0 1.1 +/- 0.5 kcal/mol (eQuilibrator); MetaCyc RXN-22064
a (4S,3R)-3-hydroxy-4-methylhexanoyl-[acp] <=> H2O + a (2E,4S)-4-methylhex-2-enoyl-[acp]
  unnamed reaction, rxn57519; MetaCyc RXN-21615
NADPH + 2 H+ + Malonyl-CoA + (2S)-3,7-dihydroxy-2-methylnonanoyl-[SpnC polyketide synthase] <=> NADP + CoA + CO2 + (4S)-3,5,9-trihydroxy-4-methylundecanoyl-[SpnC polyketide synthase]
  unnamed reaction, rxn57520; MetaCyc RXN-23107
H2O + a peptidoglycan internal segment with (L-alanyl-gamma-D-glutamyl-meso-2,6-diaminopimeloyl-D-glycine) tetrapeptide <=> Glycine + a peptidoglycan internal segment with (L-alanyl-gamma-D-glutamyl-meso-2,6-diaminopimelate) tripeptide
  unnamed reaction, rxn57521; MetaCyc RXN-22576
ETR-Quinols + CoxE-[CoxF-Cu2+] <=> ETR-Quinones + CoxE-[CoxF-Cu+]
  unnamed reaction, rxn57522; MetaCyc RXN-21555; not balanced as written (CPDFORMERROR)
ATP + H+ + L-Tyrosine <=> PPi + (L-tryrosyl)adenylate
  unnamed reaction, rxn57523; MetaCyc RXN-23088
O2 + H+ + Decanoyl-ACP + 2 Reduced-ferredoxins <=> 2 H2O + 2 Oxidized-ferredoxins + a dec-9-enoyl-[acyl-carrier protein]
  unnamed reaction, rxn57524; MetaCyc RXN-21396; not balanced as written (CI:1)
H2O + Aliphatic-Amines + 2 Cytochromes-C550-Ox <=> NH3 + 2 H+ + Aldehydes + 2 Cytochromes-C550-Red
  amine dehydrogenase (cytochrome c), rxn57525; MetaCyc AMINE-DEHYDROGENASE-RXN
hectochlorin intermediate-[HctF NRPS] 2 <=> deacetyl-hectochlorin + a holo PCP2 domain within [HctF NRPS]
  unnamed reaction, rxn57526; MetaCyc RXN-23068
O2 + 2-Oxoglutarate + hygromycin C => H2O + CO2 + Succinate + Hygromycin B
  unnamed reaction, rxn57527; MetaCyc RXN-23139
2 NADPH + 3 H+ + Malonyl-CoA + curacin intermediate-[CurJ pks] + a holo acp domain within [CurK pks] <=> H2O + 2 NADP + CoA + CO2 + curacin intermediate-[CurK pks] + a holo acp domain within [CurJ pks]
  unnamed reaction, rxn57528; MetaCyc RXN-23051
2 NADPH + 3 H+ + Malonyl-CoA + curacin intermediate-[CurG pks] + a holo acp domain within [CurH pks] <=> 2 H2O + 2 NADP + CoA + CO2 + curacin intermediate-[CurH pks] + a holo acp domain within [CurG pks]
  unnamed reaction, rxn57529; MetaCyc RXN-23048
myristoyl-D-asparaginyl-butan-2-aminyl-malonyl-SAM-[ClbH non-ribosomal peptide synthase] <=> H+ + 5-Methylthioadenosine + myristoyl-D-asparaginyl-butan-2-aminyl-malonyl-1-aminocyclopropane-1-carboxyl-[ClbH non-ribosomal peptide synthase]
  unnamed reaction, rxn57530; MetaCyc RXN-21115
O2 + 2 H+ + 2 Reduced-ferredoxins + a 1-acyl 2-stearoyl-[glycerolipid] <=> 2 H2O + 2 Oxidized-ferredoxins + a 1-acyl-2-oleoyl-[glycerolipid]
  unnamed reaction, rxn57531; MetaCyc RXN-23002
Acceptor + (5S)-5-hydroxycyclohex-1-ene-1-carbonyl-CoA <=> Donor-H2 + (5R)-5-hydroxycyclohexa-1,3-diene-1-carbonyl-CoA
  unnamed reaction, rxn57532; MetaCyc RXN-20420; not balanced as written (CPDFORMERROR)
H+ + 3beta,14beta-dihydroxy-5beta-pregnane-20-one-21-O-malonylhemiester => CO2 + (20,21)-dihydro-20-hydroxydigitoxigenin
  unnamed reaction, rxn57533; MetaCyc RXN-20957
CoM + a [methyl-Co(III) glycine betaine-specific corrinoid protein] <=> H+ + a [Co(I) glycine betaine-specific corrinoid protein]
  unnamed reaction, rxn57534; MetaCyc RXN-21057; not balanced as written (MI:-:1/C:-3/H:-7/O:-3/S:-2|CI:1)
H+ + L-methylmalonyl-CoA + ACP <=> CoA + CO2 + Propanoyl-ACP
  unnamed reaction, rxn57535; MetaCyc RXN-22924; not balanced as written (MI:C:3/H:4/N:1/O:1/R:1|CI:2)
H2O + Vitamin D3 + Acceptor <=> Calcidiol + Donor-H2
  unnamed reaction, rxn57536; MetaCyc RXN-21493; not balanced as written (CPDFORMERROR)
H+ + Malonyl-acyl-carrierprotein- + Medium-Chain-Acyl-ACPs <=> CO2 + ACP + 3-Oxoacyl-[acyl-carrier protein]
  unnamed reaction, rxn57537; MetaCyc RXN-20947; not balanced as written (MI:C:-19/H:-36/N:-3/O:-8/P:-1/R:-1|CI:-1)
ETF-Oxidized + Long-Chain-Acyl-ACPs <=> ETF-Reduced + a (2Z)-unsaturated long-chain fatty acyl-[acp]
  unnamed reaction, rxn57538; MetaCyc RXN-22682
D-3-Hydroxydodecanoyl-[acp] + UDP-3-O-[(3R)-3-hydroxydecanoyl]-alpha-D-glucosamine <=> ACP + UDP-2-N-[(3R)-3-hydroxydodecanoyl]-3-O-[(3R)-3-hydroxydecanoyl]-alpha-D-glucosamine
  unnamed reaction, rxn57539; MetaCyc RXN-20787; not balanced as written (CI:-1)
Malonyl-CoA + a holo [PedD acyl-carrier protein] <=> CoA + a malonyl-[PedD acyl-carrier protein]
  unnamed reaction, rxn57540; MetaCyc RXN-20490
UDP-glucose + beta-D-Man-(1->2)-alpha-D-Man-(1->2)-alpha-D-Man-(1->2)-beta-D-Man-(1->3)-GlcNAc-PP-undecaprenol <=> UDP + H+ + beta-D-Man-(1->2)-alpha-D-Man-(1->2)-[alpha-D-Glc-(1->3)]-alpha-D-Man-(1->2)-beta-D-Man-(1->3)-alpha-D-GlcNAc-PP-undecaprenol
  unnamed reaction, rxn57541; dG'0 -1.4 +/- 0.6 kcal/mol (eQuilibrator); MetaCyc RXN-22048
a (6E,11E,13S,15R,16R)-3-acetyl-3,5,13,15,16-pentahydroxy-11-(2-methoxy-2-oxoethylidene)-8,8-dimethyl-9-oxoheptadec-6-enoyl-[BryB polyketide synthase] <=> H2O + a (6E,11E,13S,15R,16R)-3-acetyl-5,13,15,16-tetrahydroxy-11-(2-methoxy-2-oxoethylidene)-8,8-dimethyl-9-oxoheptadec-2,6-dienoyl-[BryB polyketide synthase]
  unnamed reaction, rxn57542; MetaCyc RXN-20470
2 NADPH + Salicyl-NRPS + L-Threonyl-Threonyl-Carrier-Proteins + a malonyl-[MbtD non-ribosomal peptide synthase] + N6-[(2Z)-unsaturated long-chain fatty acyl]-N6-hydroxy-L-lysyl-[MbtE peptidyl-carrier protein] + N6-hydroxy-L-lysyl-[MbtF peptidyl-carrier domain] <=> 2 H2O + 2 NADP + 2 ACP + a pre-mycobactin + an [MbtD non-ribosomal peptide synthase] + a holo-[MbtE peptidyl-carrier protein] + a holo-[MbtF peptidyl-carrier domain]
  unnamed reaction, rxn57543; MetaCyc RXN185E-14; not balanced as written (MI:C:-6/H:-8/N:-2/O:-2/R:-2|CI:-4)
RH + N(delta)-hydroxy-N(omega)-methyl-N(omega)-nitroso-L-citrulline <=> NO + Acceptor + N(delta)-hydroxy-N(omega)-methyl-L-citrulline
  unnamed reaction, rxn57544; MetaCyc RXN-22537; not balanced as written (CPDFORMERROR)
nonaketide-[ansatrienin PKS] <=> Polyketide-ACP-Proteins + protoansatrienin
  unnamed reaction, rxn57545; MetaCyc RXN-20328
8 NADPH + 17 H+ + 5 Malonyl-CoA + 5 D-methylmalonyl-CoA + a 7-(5-amino-3,6-dioxocyclohexa-1,4-dien-1-yl)-7-hydroxy-2,6-dimethyl-3,5-dioxoheptanoyl-[naphthomycin PKS] <=> 6 H2O + 8 NADP + 10 CoA + 10 CO2 + a tetradecaketide-[naphthomycin-PKS]
  unnamed reaction, rxn57546; MetaCyc RXN-20305
ATP + AHBA + Polyketide-ACP-Proteins <=> PPi + AMP + 3-amino-5-hydroxybenzoyl-[streptovaricin PKS]
  unnamed reaction, rxn57547; MetaCyc RXN-20268
CTP + H+ + 2,3-bis-O-sesterterpanyl-sn-glycerol 1-phosphate <=> PPi + CDP-2,3-bis-O-sesterterpanyl-sn-glycerol
  unnamed reaction, rxn57548; dG'0 -3.0 +/- 0.5 kcal/mol (eQuilibrator); MetaCyc RXN-23122
H+ + 3-methoxybenzoate + a [Co(I) methoxylated-aromatic-compound-specific corrinoid protein] <=> 3-Hydroxybenzoate + a [methyl-Co(III) methoxylated-aromatic-compound-specific corrinoid protein]
  unnamed reaction, rxn57549; MetaCyc RXN-22563; not balanced as written (MI:-:-1)
6 NADPH + 13 H+ + Malonyl-CoA + 6 D-methylmalonyl-CoA + 7-(5-amino-3,6-dioxocyclohexa-1,4-dien-1-yl)-7-hydroxy-2,6-dimethyl-3,5-dioxoheptanoyl-[rifamycin PKS] <=> 3 H2O + 6 NADP + 7 CoA + 7 CO2 + Rifamycin-Undecaketide-Acps
  unnamed reaction, rxn57550; MetaCyc RXN-9602
Sphingoids + Long-Chain-Acyl-CoAs <=> CoA + H+ + a long-chain ceramide
  unnamed reaction, rxn57551; MetaCyc RXN-20402
NAD + D-apionate <=> NADH + H+ + 3-oxoisoapionate
  unnamed reaction, rxn57552; dG'0 6.4 +/- 0.3 kcal/mol (eQuilibrator); MetaCyc RXN-20933
an inactive Der GTPase <=> a Der GTPase
  unnamed reaction, rxn57553; MetaCyc RXN-21992; not balanced as written (CPDFORMERROR)
O2 + Donor-H2 + undecylprodigiosin <=> 2 H2O + Acceptor + streptorubin B
  unnamed reaction, rxn57554; MetaCyc RXN1A0-6102; not balanced as written (CPDFORMERROR)
H+ + Malonyl-CoA + a stearoyl-[acp domain within a fatty acid synthase] <=> CoA + CO2 + a 3-oxoicosanoyl-[acp domain within a fatty acid synthase]
  unnamed reaction, rxn57555; MetaCyc RXN-21719
1-deoxy-D-xylulose5-phosphate + Iminoglycine + a thiocarboxylated-[ThiS sulfur-carrier protein] <=> 2 H2O + H+ + 2-[(2R,5Z)-2-Carboxy-4-methylthiazol-5(2H)-ylidene]ethyl phosphate + Thi-S
  unnamed reaction, rxn57556; MetaCyc THIAZOLSYN2-RXN
H2O + Acceptor + CPD-8581 <=> Formaldehyde + BCCP-monomers + Donor-H2
  unnamed reaction, rxn57557; MetaCyc RXN66-608; not balanced as written (CPDFORMERROR)
NADP + an 10-methylundecanoyl-[acp] <=> NADPH + H+ + a (2E)-10-methylundec-2-enoyl-[acp]
  unnamed reaction, rxn57558; MetaCyc RXN-21694
Acetyl-CoA + 3 H+ + 3 Malonyl-CoA + Polyketide-ACP-Proteins <=> H2O + 4 CoA + 3 CO2 + orsellinoyl-[pks]
  unnamed reaction, rxn57559; MetaCyc RXN-18828
a (3R)-3-hydroxyhexadecanoyl-[acp domain within a fatty acid synthase] <=> H2O + a (2E)-hexadec-2-enoyl-[acp domain within a fatty acid synthase]
  unnamed reaction, rxn57560; MetaCyc RXN66-641
2 alpha-D-Abe-(1->3)-alpha-L-Rha2OAc-(1->2)-alpha-D-Man-(1->2)-alpha-D-Man-(1->3)-alpha-D-Gal-di-trans,octa-cis-undecaprenyl diphosphate <=> H+ + Bactoprenyl diphosphate + Salmonella enterica serotype O:8 O antigen
  unnamed reaction, rxn57561; MetaCyc RXN-22032; not balanced as written (MI:C:32/H:51/O:23/R:1)
NAD + a 5-methylhexanoyl-[acp] <=> NADH + H+ + a (2E)-4-methylpent-2-enoyl-[acp]
  unnamed reaction, rxn57562; MetaCyc RXN-21678
CoA + p-hydroxyphenylpyruvate + 2 Oxidized-ferredoxins <=> CO2 + H+ + 4-Hydroxyphenylacetyl-CoA + 2 Reduced-ferredoxins
  unnamed reaction, rxn57563; MetaCyc RXN-23388
NADP + (S)-Propane-1,2-diol <=> NADPH + H+ + Acetol
  unnamed reaction, rxn57564; dG'0 6.4 +/- 0.3 kcal/mol (eQuilibrator); MetaCyc RXN-22516
NADP + an octanoyl-[acp domain within a fatty acid synthase] <=> NADPH + H+ + a (2E)-oct-2-enoyl-[acp domain within a fatty acid synthase]
  unnamed reaction, rxn57565; MetaCyc RXN66-625
a (3R)-3-hydroxy-11-methyldodecanoyl-[acp] <=> H2O + a (2E)-11-methyldodec-2-enoyl-[acp]
  unnamed reaction, rxn57566; MetaCyc RXN-21661
NADP + a (3R)-3-hydroxy-5-methylhexanoyl-[acp] <=> NADPH + H+ + a 5-methyl-3-oxohexanoyl-[acp]
  unnamed reaction, rxn57567; MetaCyc RXN-21645
NADPH + H+ + (2S)-1-(2-amino-3,5-dihydroxy-4-methylbenzoyl)-4-propylidenepyrrolidine-2-carboxy-[SibD non-ribosomal peptide synthase] <=> NADP + (5E,7S,8R)-8,11,13-trihydroxy-12-methyl-5-propylidene-3,9-diazatricyclo[8.4.0.03,7]tetradeca-1(14),10,12-trien-2-one + a holo SibD non-ribosomal peptide synthase
  unnamed reaction, rxn57568; MetaCyc RXN-23235
Myristoyl-ACPs + alpha-Kdo-(2->4)-alpha-Kdo-(2->6)-(octadecanoyl)-lipid IVA (H. pylori) <=> ACP + alpha-D-Kdo-(2->4)-alpha-D-Kdo-(2->6)-lipid A (H. pylori)
  unnamed reaction, rxn57569; MetaCyc RXN2DNV-7
H2O + Protein-L-glutamine + an epoxylated acylceramide <=> NH3 + a [protein]-ultra-long-chain omega-hydroxyceramide-L-glutamine + (9R,10S,11E,13R)-9(10)-epoxy-13-hydroxyoctadec-11-enoate
  unnamed reaction, rxn57570; MetaCyc RXN-23034
NAD + a (10S)-10-methyldodecanoyl-[acp] <=> NADH + H+ + a (2E,10S)-10-methyldodec-2-enoyl-[acp]
  unnamed reaction, rxn57571; MetaCyc RXN-21628
NADPH + O2 + 2 H+ + an anthraniloyl-[AntG acyl-carrier protein] <=> H2O + NADP + a 1,2-epoxyanthraniloyl-[AntG acyl-carrier protein]
  unnamed reaction, rxn57572; MetaCyc RXN-23196
n-Butanol + 2 Cytochromes-C550-Ox <=> 2 H+ + Butanal + 2 Cytochromes-C550-Red
  unnamed reaction, rxn57573; MetaCyc RXN1G01-42
H+ + Isobutyryl-CoA + Malonyl-acyl-carrierprotein- <=> CoA + CO2 + a 4-methyl-3-oxopentanoyl-[acp]
  unnamed reaction, rxn57575; MetaCyc RXN-21611; not balanced as written (MI:C:3/H:3/N:1/O:1/R:1|CI:1)
NADPH + 2 H+ + Malonyl-CoA + propanoyl-[SpnA polyketide synthase] <=> NADP + CoA + CO2 + 3-hydroxy-pentanoyl-[SpnA polyketide synthase]
  unnamed reaction, rxn57576; MetaCyc RXN-23104
core oligosaccharide-lipid A (E. coli K-12 core type) (no GlcNAc) + a 1-palmitoyl-2-acyl-phosphatidylserine <=> a 2-acyl-sn-glycero-3-phospho-L-serine + a hepta-acylated core oligosaccharide lipid A (E. coli K-12 type)
  unnamed reaction, rxn57577; MetaCyc RXN-20913
O2 + Tricholomic acid + Reduced flavin <=> 2 H2O + 2 H+ + Flavin + ibotenate
  unnamed reaction, rxn57578; MetaCyc RXN-21516